EC 3.2.1.43: beta-L-rhamnosidase

Reaction catalysed:
- Hydrolysis of terminal, non-reducing beta-L-rhamnose residues in beta-L-rhamnosides
Class: Hydrolases (EC 3.-.-.-) > Glycosylases (EC 3.2.-.-) > Glycosidases, i.e. enzymes hydrolyzing O- and S-glycosyl compounds (EC 3.2.1.-)
